RHEA:34611: an N-acyl-15-methylhexadecasphing-4-enine + UDP-alpha-D-glucose = an N-acyl-1-beta-D-glucosyl-15-methylhexadecasphing-4-enine + UDP + H(+)

Left side:
- an N-acyl-15-methylhexadecasphing-4-enine [N-acyl-15-methylhexadecasphing-4-enine]: CHEBI:70846; formula C18H34NO3R, charge 0; SMILES *C(=O)N[C@@H](CO)[C@H](O)/C=C/CCCCCCCCCC(C)C
- UDP-alpha-D-glucose [UDP-α-D-glucose(2−)]: CHEBI:58885; formula C15H22N2O17P2, charge -2; SMILES O=c1ccn([C@@H]2O[C@H](COP(=O)([O-])OP(=O)([O-])O[C@H]3O[C@H](CO)[C@@H](O)[C@H](O)[C@H]3O)[C@@H](O)[C@H]2O)c(=O)[nH]1
Right side:
- an N-acyl-1-beta-D-glucosyl-15-methylhexadecasphing-4-enine [N-acyl-1-O-β-D-glucosyl-15-methylhexadecasphing-4-enine]: CHEBI:70815; formula C24H44NO8R, charge 0; SMILES *C(=O)N[C@@H](CO[C@@H]1O[C@H](CO)[C@@H](O)[C@H](O)[C@H]1O)[C@H](O)/C=C/CCCCCCCCCC(C)C
- UDP [UDP(3−)]: CHEBI:58223; formula C9H11N2O12P2, charge -3; SMILES O=c1ccn([C@@H]2O[C@H](COP(=O)([O-])OP(=O)([O-])[O-])[C@@H](O)[C@H]2O)c(=O)[nH]1
- H(+) [hydron]: CHEBI:15378; formula H, charge 1; SMILES [H+]
Reaction SMILES (left to right): *C(=O)N[C@@H](CO)[C@H](O)/C=C/CCCCCCCCCC(C)C.O=C1C=CN([C@@H]2O[C@H](COP(=O)([O-])OP(=O)([O-])O[C@H]3O[C@H](CO)[C@@H](O)[C@H](O)[C@H]3O)[C@@H](O)[C@H]2O)C(=O)N1>>*C(=O)N[C@@H](CO[C@@H]1O[C@H](CO)[C@@H](O)[C@H](O)[C@H]1O)[C@H](O)/C=C/CCCCCCCCCC(C)C.O=C1C=CN([C@@H]2O[C@H](COP(=O)([O-])OP(=O)([O-])[O-])[C@@H](O)[C@H]2O)C(=O)N1.[H+]
Status: approved, chemically balanced.

Enzymes curated in Swiss-Prot (3 proteins, 1 organisms):
- Caenorhabditis elegans: cgt-2, Ceramide glucosyltransferase 2 (G5EC84; physiological direction left-to-right; curator inference; PMID:11443131, PMID:19240113, PMID:21325339); cgt-1, Ceramide glucosyltransferase 1 (O18037; physiological direction left-to-right; curator inference; PMID:19240113, PMID:21325339); cgt-3, Ceramide glucosyltransferase 3 (Q21054; physiological direction left-to-right; curator inference; PMID:19240113, PMID:21325339)

Literature: PMID:11443131, PMID:21325339, PMID:19240113
